# tRNA(Pro)
Type: small molecule
Organism: Homo sapiens
Identifier: CHEBI:29177

Targets:
- tRNA(Pro) (small molecule) up-regulates the quantity of Pro-tRNA(Pro) (small molecule) as its precursor. PMID 28271488